# AT1G75900, GDSL esterase/lipase EXL3 (Arabidopsis thaliana)

Lipid-related gene in the LIPID MAPS Proteome Database (LMP010340). Gene ID 843923. UniProt Q94CH6.

Synonyms: T4O12.13; T4O12_13
Alternate names: GDSL esterase/lipase EXL3
EC Number: 3.1.1.-
Similarity: Belongs to the 'GDSL' lipolytic enzyme family. {ECO:0000305}.
Subcellular Location: Secreted {ECO:0000305}.
Tissue Specificity: Flower buds. {ECO:0000269 PubMed:11431566}.
BioCyc pathways: triacylglycerol degradation
GO function: lipase activity (IEA)
GO process: lipid catabolic process (IEA)
GO component: extracellular region (IEA)
Domains: Lipase, GDSL; Lipase, GDSL, active site